EC 1.4.1.2: glutamate dehydrogenase (BRENDA) (part 4 of 13)

Cofactors (continued):
- NAD+ (protects against targeting the Cys320 in the active site by 5,5'-dithiobis(2-nitrobenzoate)); [Clostridium] symbiosum [Paradisi 2005b]
- NAD+ (specific for); Mycolicibacterium smegmatis [Harper 2010]
- NADH; Geobacillus stearothermophilus, Kluyveromyces marxianus, Saccharomyces cerevisiae, Neurospora crassa, Pisum sativum, Micrococcus aerogenes, Peptoniphilus asaccharolyticus, Starkeya novella, Blastocladiella emersonii, Clostridium sp., Globisporangium debaryanum, Apodachlya sp., Achlya sp. (in: Oomycetes), Synechocystis sp., Lupinus luteus, Crithidia fasciculata, Chlorella sorokiniana, [Clostridium] symbiosum, Dictyostelium discoideum, Vigna unguiculata, Mytilus edulis, Bacillus cereus, Doryteuthis pealeii, Symbiodinium microadriaticum, Acanthamoeba culbertsoni, Vitis vinifera, Agave americana, Phycomyces blakesleeanus, Clostridium botulinum, Aspergillus nidulans, Lemna minor, Medicago sativa, Cyberlindnera jadinii, Zea mays, Psychrobacter sp., Triticum aestivum, Rattus norvegicus, Haloferax mediterranei, Nicotiana tabacum, Aspergillus niger, Janthinobacterium lividum, Homo sapiens, Bos taurus, Pyrobaculum islandicum, Halobacterium salinarum, Pyrobaculum calidifontis, Solanum lycopersicum, Brassica napus, Benjaminiella poitrasii, Arabidopsis thaliana, Myriophyllum spicatum, Potamogeton lucens, Yarrowia lipolytica [Schmidt 1982, Nisbet 1980, Smith 1975, Chavez 1991, Stone 1980, Higa 1979, Meredith 1978, Garland 1977, Stone 1979, Syed 1991, Pamula 1991, Strickland 1991, Johnson 1972, Veronese 1974, Fawole 1977, Ruano 1985, Verma 1976, Grover 1973, Storey 1978, Dudler 1988, Singh 1983, Loulakakis 1990, Ramirez 1977, Van Laere 1988, Hammer 1988]
- NADH; further papers [Stevens 1989, Scheid 1980, Nagel 1980, Hemmings 1980, Hornby 1984, Yamaya 1984, Camardella 2002b, Aghajanian 2003, Paczek 2002, Kwinta 2006, Lee 2005, Diaz 2006, Wang 2007b, Masclaux-Daubresse 2006, Purnell 2007a, Choudhury 2008, Oliveira 2010, Kawakami 2010, Engel 2011, Ohshima 2012, Munawar 2012, Wakamatsu 2013a, Sharkey 2012, Ferraro 2012, Oliveira 2012]
- NADH; further papers [BRENDA reference 726044, Watanabe 2011, Wakamatsu 2013b, Pathan 2019, Grzechowiak 2020, Mara 2018, Xian 2020, Trotter 2020]
- NADH (OsGDH1 contains an NADH-specific motif); Oryza sativa [Qiu 2009]
- NADH (OsGDH2 gene contains an NADH-specific motif); Oryza sativa [Qiu 2009]
- NADH (OsGDH3 gene contains an NADH-specific motif); Oryza sativa [Qiu 2009]
- NADH (does not prevent heat inactivation); Bacillus subtilis [Khan 2005b]
- NADH (enzyme is specific towards NAD(H)); Benjaminiella poitrasii [Joshi 2013]
- NADH (gradual increase in enzyme activity with increasing concentrations of NADH in preparations with 0.1 mM Hg or without Hg); Phaseolus vulgaris [Gupta 2005]
- NADH (highly preferred cofactor); Arabidopsis thaliana [Fontaine 2013]
- NADH (no activity with NADPH); Salinibacter ruber [Bonete 2003]
- NADH (no aminating activity either in presence of NADH or NADPH); Arenicola marina [Batrel 1984]
- NADH (preferred coenzyme compared to NADP+); [Clostridium] symbiosum [Sharkey 2009]
- NADH (specific for); Mycolicibacterium smegmatis [Harper 2010]
- NADH (strong preference (1170fold) for NADH over NADPH); Peptoniphilus asaccharolyticus [Carrigan 2007]
- NADH (the ratio for turnover number to Km-value is 1000fold greater than for NADPH); Peptoniphilus asaccharolyticus [Carrigan 2005]
- NADH (the wild-type enzyme displays negative NAD+ cooperativity at pH 7 and pH 9 values); [Clostridium] symbiosum [Hamza 2008]
- NADP+; Psychrobacter sp., Homo sapiens [Camardella 2002a, Lee 2005]
- NADP+ (about 4% of the activity with NAD+); Peptoniphilus asaccharolyticus [Hornby 1984]
- NADP+ (highly specific for NAD+. The ratio for turnover number to Km-value for NAD+ is 405 times greater than for NADP+); Peptoniphilus asaccharolyticus [Carrigan 2005]
- NADP+ (less than 1% of the activity with NAD+); Lemna minor [Scheid 1980]
- NADPH; Pisum sativum, Lemna minor, Homo sapiens [Scheid 1980, Lee 2005]
- NADPH (about 1% of th activity with NADH); Pyrobaculum calidifontis [Wakamatsu 2013b]
- NADPH (about 4% of the activity with NADH); Peptoniphilus asaccharolyticus [Hornby 1984]
- NADPH (activity with NADH, NADPH and NAD+ in the ratio 126:2:1); Vigna unguiculata [Fawole 1977]
- NADPH (can replace NADH only at pH 6, not at pH 7-10); Lupinus luteus [Stone 1979]
- NADPH (less than 1% of the activity with NADH); Mytilus edulis [Ruano 1985]
- NADPH (rate with NADPH is 300times lower than with NADH); [Clostridium] symbiosum [Syed 1991]
- NADPH (the ratio for turnover number to Km-value for NADH is 1000fold greater than that for NADPH); Peptoniphilus asaccharolyticus [Carrigan 2005]
- NADPH (with NADPH less than 10% of the activity with NADH); Agave americana [Ramirez 1977]

Metals and ions:
- GDH1 shows no sensitivity to Mn2+; Arabidopsis thaliana [Grzechowiak 2020]
- gdh-1 expression is not influenced by the salinity of the medium, no measurable glutamate dehydrogenase activity in cells grown in G10 mineral medium at various salinities; Halobacillus halophilus [Saum 2006]
- gdh-2 expression is very low at every salt concentration tested, no measurable glutamate dehydrogenase activity in cells grown in G10 mineral medium at various salinities; Halobacillus halophilus [Saum 2006]
- high K+ concentrations up to 0.45 M have no influence on activity; Entodinium caudatum [Newbold 2005]
- Al3+ (enhances increase in GDH activity due to Hg); Phaseolus vulgaris [Gupta 2005]
- betaine (high concentrations of salt may be substituted with 30% DMSO or betaine with good stability and activity); Halobacterium salinarum [Munawar 2012]
- Ca2+ (a putative EF-hand loop motif, which binds Ca2+ in the GDH2 and GDH3 proteins, but absent in GDH1); Oryza sativa [Abiko 2005]
- Ca2+ (activation); Cucurbita pepo, Pinus sylvestris, Laccaria bicolor [El-Shora 2001, Schlee 1994, Garnier 1997]
- Ca2+ (activation of amination, no effect on deamination); Vitis vinifera [Loulakakis 1990]
- Ca2+ (activation of partially purified enzyme); Medicago sativa [Nagel 1980]
- Ca2+ (activation of reductive amination); Pisum sativum [Garland 1977]
- Ca2+ (amination is stimulated, deamination not influenced); Zea mays [Yamaya 1984]
- Ca2+ (required); Pisum sativum, Lemna minor, Myriophyllum spicatum, Potamogeton lucens [Scheid 1980, Xian 2020]
- Ca2+ (slight inhibition of oxidative deamination); Pisum sativum [Garland 1977]
- Cd2+ (increases both GDH aminating and deaminating activity, accumulating in roots and shoots of seedlings not only increases GDH activity, but also modifies its coenzymatic specificity); Triticum aestivum [Kwinta 2006]
- Hg2+ (increases NADH-GDH activity substantially, however, specific activity of the enzyme decreases at lower concentration of Hg, and increases to lesser extent at higher concentration of Hg); Phaseolus vulgaris [Gupta 2005]
- KCl (activity with KCl slightly higher than with NaCl); Haloferax mediterranei [Diaz 2006]
- Mg2+ (stimulation); Laccaria bicolor [Garnier 1997]
- Mn2+ (1 mM, 109% of initial activity); Pyrobaculum calidifontis [Wakamatsu 2013b]
- Mn2+ (activation of reductive amination); Pisum sativum [Garland 1977]
- Na+ (after 5 days of NaCl treatments, the leaf NADH-GDH activity shows 22.58% and 105.37% enhancements at 150 and 300 mM NaCl, respectively); Triticum aestivum [Wang 2007a]
- NaCl; Haloferax mediterranei [Diaz 2006]
- NaCl (22.58% and 105.37% enhancements of NADH-GDH activity at 150 and 300 mM NaCl, respectively); Triticum aestivum [Wang 2007b]
- NH4+ (transcriptional upregulation); Entodinium caudatum [Newbold 2005]
- Zn2+ (1 mM, 2- and 2.8fold increase in activity, wild-type and mutant C1141T, respectively); Janthinobacterium lividum [Kawakami 2014]
- Zn2+ (activation of reductive amination); Pisum sativum [Garland 1977]
- Zn2+ (can replace Ca2+, requirement); Pisum sativum, Lemna minor [Scheid 1980]

Activators (+):
- GDH mRNA accumulates preferentially in plants inoculated with the avirulent Pseudomonas syringae pv. syringae CFBP3077 (hrp+) and the virulent Pseudomonas syringae pv. tabaci CFBP1503 strains, induction of GDH expression by bacterial infection dependeds on the hrp- genotype, but not on the virulence/avirulence genotype; Nicotiana tabacum [Pageau 2006]
- cryptogein and Onozuka R10 induce GDH expression, GDH activity is correlated with GDH expression and the GDH enzyme preferentially catalyses the aminating reaction; Nicotiana tabacum [Pageau 2006]
- leaf GDH aminating-activity increases, whereas deaminating-activity is not affected by infection with viruses CMV, TEV, and PVY; Nicotiana tabacum [Pageau 2006]
- no activation by ADP; [Clostridium] symbiosum [Engel 2011]
- no inhibition or activation in the presence of 500 mM AMP, ADP, ATP, cyclic-AMP, GMP, GDP or GTP; Bacillus cereus [Jahns 1993]
- prolonged dark-stress increases GDH activity, more likely due to resistance of the GDH protein to stress-induced proteolysis, rather than to post-translational up-regulation; Nicotiana tabacum [Purnell 2005]
- the enzyme is activated by heat above 70°C, urea and organic solvents, but not by salts. Activation of recombinant enzyme by urea and heat, that is purified as inactive enzyme at 4°C; Pyrobaculum islandicum [Ohshima 2012]
- acetonitrile (activates); Pyrobaculum islandicum [Kujo 1998]
- ADP; Homo sapiens, Bos taurus [Engel 2011]
- ADP (ADP can reverse inhibition); Bos taurus [Li 2007]
- ADP (absolute requirement as cofactor); Mytilus edulis, Doryteuthis pealeii [Ruano 1985, Storey 1978]
- ADP (activates in presence of 3 M NaCl or 3 M KCl. Inhibition in absence of salts); Salinibacter ruber [Bonete 2003]
- ADP (stimulation); Dictyostelium discoideum, Doryteuthis pealeii, Phycomyces blakesleeanus [Pamula 1991, Storey 1978, Van Laere 1988]
- Al3+ (GDH is activated at 0.03-0.08 mM in the Tris-HCl buffer solution at pH 6.5 and 7.5); Homo sapiens [Yang 2007]
- alkalized extract (from the tuber of Corydalis ternata, activates the hGDH1 up to 3.2fold and hGDH2 up to 4.1fold, hGDH2 is more sensitively affected by 1 mM ADP than hGDH1 on the activation by alkalized extracts); Homo sapiens [Lee 2005]
- alkalized extract (from the tuber of Corydalis ternata, increases GDH activity 2.4fold after one year of feeding); Rattus norvegicus [Lee 2005]
- AMP (required); Phycomyces blakesleeanus [Van Laere 1988]
- AMP (stimulation); Dictyostelium discoideum, Doryteuthis pealeii, Acanthamoeba culbertsoni, Streptomyces clavuligerus [Pamula 1991, Storey 1978, Singh 1983, Pamula 1996, Minambres 2000]
- asparagine (activates); Streptomyces clavuligerus [Minambres 2000]
- aspartate (activates); Streptomyces clavuligerus [Minambres 2000]
- ATP (activates in presence of 3 M NaCl or 3 M Kcl, slight activation in absence of salts); Salinibacter ruber [Bonete 2003]
- D-arginine (212% activity in the presence of 10 mM D-arginine); Janthinobacterium lividum [Kawakami 2007]
- dAMP (stimulation); Dictyostelium discoideum [Pamula 1991]
- DMSO (activates); Halobacterium salinarum [Munawar 2012]
- ethylene (increase in the expression of GDH and the aminating GDH activity); Nicotiana tabacum [Pageau 2006]
- ethylene (induces protein expression); Brassica napus [Watanabe 2007]
- glycerol (activates at 10%); Halobacterium salinarum [Munawar 2012]
- glycine; Halobacterium salinarum [Bonete 1996]
- guanidine hydrochloride (activates); Pyrobaculum islandicum [Kujo 1998]
- H2O2 (increase in the aminating GDH activity correlating with gene expression, in a dose-dependent manner); Nicotiana tabacum [Pageau 2006]
- heating (at 90°C the activity of the recombinant enzyme increases to a level comparable to that of the native enzyme); Pyrobaculum islandicum [Goda 2005]
- isocitrate (10 M, 112% of initial activity); Pyrobaculum calidifontis [Wakamatsu 2013b]
- jasmonic acid; Brassica napus [Watanabe 2011]
- jasmonic acid (5 mM, induces protein expression); Brassica napus [Watanabe 2007]
- jasmonic acid (increase in the expression of GDH and the aminating GDH activity); Nicotiana tabacum [Pageau 2006]
- L-alanine; Halobacterium salinarum [Bonete 1996]
- L-arginine; Halobacterium salinarum [Bonete 1996]
- L-arginine (936% activity in the presence of 10 mM L-arginine); Janthinobacterium lividum [Kawakami 2007]
- L-asparagine; Halobacterium salinarum [Bonete 1996]
- L-asparagine (118% activity in the presence of 10 mM L-asparagine); Janthinobacterium lividum [Kawakami 2007]
- L-aspartate (1735% activity in the presence of 10 mM L-aspartate); Janthinobacterium lividum [Kawakami 2007]
- L-aspartate catalytic activator, 2fold activation at 0.1 mM, effect on enzyme kinetics, overview; Janthinobacterium lividum [Kawakami 2010]
- L-aspartic acid; Halobacterium salinarum [Bonete 1996]
- L-cysteine; Halobacterium salinarum [Bonete 1996]
- L-cysteine (stimulates deamination); Acanthamoeba culbertsoni [Singh 1983]
- L-glutamine; Halobacterium salinarum [Bonete 1996]
- L-His (activates in presence of 3 M NaCl, 3 M Kcl or in absence of salts); Salinibacter ruber [Bonete 2003]
- L-histidine; Halobacterium salinarum [Bonete 1996]
- L-histidine (155% activity in the presence of 10 mM L-histidine); Janthinobacterium lividum [Kawakami 2007]
- L-isoleucine; Halobacterium salinarum [Bonete 1996]
- L-Leu (activates in presence of 3 M NaCl, 3 M Kcl or in absence of salts); Salinibacter ruber [Bonete 2003]
- L-leucine; Halobacterium salinarum [Bonete 1996]
- L-lysine; Halobacterium salinarum [Bonete 1996]
- L-lysine (161% activity in the presence of 10 mM L-lysine); Janthinobacterium lividum [Kawakami 2007]
- L-methionine; Halobacterium salinarum [Bonete 1996]
- L-methionine (206% activity in the presence of 10 mM L-methionine); Janthinobacterium lividum [Kawakami 2007]
- L-phenylalanine; Halobacterium salinarum [Bonete 1996]
- L-serine; Halobacterium salinarum [Bonete 1996]
- L-threonine; Halobacterium salinarum [Bonete 1996]
- L-tryptophan; Halobacterium salinarum [Bonete 1996]
- L-tryptophan (235% activity in the presence of 10 mM L-tryptophan); Janthinobacterium lividum [Kawakami 2007]
- L-tyrosine; Halobacterium salinarum [Bonete 1996]
- L-valine; Halobacterium salinarum [Bonete 1996]
- leucine (stimulation); Doryteuthis pealeii [Storey 1978]
- NaCl (high NaCl induces the formation of reactive oxygen species, which in turn induces the synthesis of the alpha-subunit of GDH); Nicotiana tabacum [Forde 2007]
- NaNO3 (GDH1 transcripts slightly and slowly increase by 2fold after N nutrition addition while GDH2 mRNA is not affected); Oryza sativa [Abiko 2005]
- NH3 (GDH is activated by excess ammonia); Brassica napus [Watanabe 2007]
- NH4+ (the activity of glutamate dehydrogenase (GDH) in the ammonium-tolerant species Myriophyllum spicatum leaves performs a dose-response curve with increase of 169% for NADH-dependent GDH with the [NH4+-N] increasing from 0 to 100 mg/l, while glutamine synthetase (GS) activity slightly changes. Compared to that, for the ammonium-sensitive species, Potamogeton lucens, the activity of GDH records no major changes, while the GS increases slightly (17%)); Myriophyllum spicatum, Potamogeton lucens [Xian 2020]
- NH4Cl (rapid and marked increase in the accumulation of mRNAs for GDH1 and GDH2 after supply); Oryza sativa [Abiko 2005]
- NH4NO3 (increases the NADH-GDH activity in the presence of Hg); Phaseolus vulgaris [Gupta 2005]
- protopine (activates the human GDH isozymes, but to a less extent); Homo sapiens [Lee 2005]
- protopine (increases GDH activity 1.6fold); Rattus norvegicus [Lee 2005]
- salicylic acid; Brassica napus [Watanabe 2011]
- salicylic acid (increase in the expression of GDH); Nicotiana tabacum [Pageau 2006]
- salicylic acid (induces protein expression); Brassica napus [Watanabe 2007]
- tetrahydrofuran (activates); Pyrobaculum islandicum [Kujo 1998]
- Urea (72°C, maximal enhancement at 2 mM); Thermus thermophilus [Ruiz 2003]
- Urea (activates the enzyme irreversibly at 5 M); Pyrobaculum islandicum [Ohshima 2012]
- Urea (at 5 M the activity of the recombinant enzyme increases to a level comparable to that of the native enzyme, urea-induced activation of recombinant GDH is irreversible); Pyrobaculum islandicum [Goda 2005]
- Zn2+ (224% activity in the presence of 1 mM Zn2+); Janthinobacterium lividum [Kawakami 2007]

References:
[Schmidt 1982] Schmidt, C.N.G.; Jervis, L. Partial purification and characterization of glutamate synthase from a thermophilic bacillus (1982), J. Gen. Microbiol., 128, 1713-1718.
[Nisbet 1980] Nisbet, B.A.; Slaughter, J.C. Glutamate dehydrogenase and glutamate synthase from the yeast Kluyveromyces fragilis: Variability in occurrence and properties (1980), FEMS Microbiol. Lett., 7, 319-321.
[Smith 1975] Smith, E.L.; Austen, B.M.; Blumenthal, K.M.; Nyc, J.F. Glutamate dehydrogenase (1975), The Enzymes, 3rd Ed. (Boyer, P. D. , ed. ), 11, 293-367.
[Chavez 1991] Chavez, S.; Candau, P. An NAD-specific glutamate dehydrogenase from cyanobacteria. Identification and properties (1991), FEBS Lett., 285, 35-38.
[Stone 1980] Stone, S.R.; Copeland, L.; Heyde, E. Glutamate dehydrogenase of lupin nodules: kinetics of the deamination reaction (1980), Arch. Biochem. Biophys., 199, 550-559.
[Higa 1979] Higa, A.I.; de Cazzulo, B.M.F.; Cazzulo, J.J. Some properties of the NAD-specific glutamate dehydrogenase from Crithidia fasciculata (1979), J. Gen. Microbiol., 113, 429-432.
[Meredith 1978] Meredith, M.J.; Gronostajski, R.M.; Schmidt, R.R. Physical and kinetic properties of the nicotinamide adenine dinucleotide-specific glutamate dehydrogenase purified from Chlorella sorokiniana (1978), Plant Physiol., 61, 967-974.
[Garland 1977] Garland, W.J.; Dennis, D.T. Steady-state kinetics of glutamate dehydrogenase from Pisum sativum L. mitochondria (1977), Arch. Biochem. Biophys., 182, 614-625.
[Stone 1979] Stone, S.R.; Copeland, L.; Kennedy, I.R. Glutamate dehydroenase of lupin nodules: Purification and properties (1979), Phytochemistry, 18, 1273-1278.
[Syed 1991] Syed, S.E.H.; Engel, P.C.; Parker, D.M. Functional studies of a glutamate dehydrogenase with known three-dimensional structure: steady-state kinetics of the forward and reverse reactions catalysed by the NAD(+)-dependent glutamate dehydrogenase of Clostridium symbiosum (1991), Biochim. Biophys. Acta, 1115, 123-130.
[Pamula 1991] Pamula, F.; Wheldrake, J.F. The NAD-dependent glutamate dehydrogenase from Dictyostelium discoideum: purification and properties (1991), Arch. Biochem. Biophys., 291, 225-230.
[Strickland 1991] Strickland, W.N.; Jacobson, J.W.; Strickland, M. The amino acid composition and some properties of the NAD+-specific glutamate dehydrogenase from Neurospora crassa (1991), Biochim. Biophys. Acta, 251, 21-30.
[Johnson 1972] Johnson, W.M.; Westlake, D.W.S. Purification and characterization of glutamic acid dehydrogenase and alpha-ketoglutaric acid reductase from Peptococcus aerogenes (1972), Can. J. Microbiol., 18, 881-892.
[Veronese 1974] Veronese, F.M.; Nyc, J.F.; Degani, Y.; Brown, D.M.; Smith, E.L. Nicotinamide adenine dinucleotide-specific glutamate dehydrogenase of Neurospora. I. Purification and molecular properties (1974), J. Biol. Chem., 249, 7922-7928.
[Fawole 1977] Fawole, M.O.; Boulter, D. Purification and properties of glutamate dehydrogenase from Vigna unguiculata (L.) Walp. (1977), Planta, 134, 97-102.
[Ruano 1985] Ruano, A.R.; Riano, J.L.A.; Amil, M.R.; Santos, M.J.H. Some enzymatic properties of NAD+-dependent glutamate dehydrogenase of mussel hepatopancreas (Mytilus edulis L.) requirement of ADP (1985), Comp. Biochem. Physiol. B, 82, 197-202.
[Verma 1976] Verma, N.S.; Sharma, D.; Gollakota, K.G. Purification & properties of isozymes of glutamate dehydrogenase form Bacillus cereus T (1976), Indian J. Biochem. Biophys., 13, 344-346.
[Grover 1973] Grover, A.K.; Kapoor, M. Studies on the regulation, subunit structure, and some properties of NAD-specific glutamate dehydrogenase of Neurospora (1973), J. Exp. Bot., 24, 847-861.
[Batrel 1984] Batrel, Y.; Le Gal, Y. Nitrogen metabolism in Arenicola marina. Characterization of a NAD dependent glutamate dehydrogenase (1984), Comp. Biochem. Physiol. B, 78, 119-124.
[Storey 1978] Storey, K.B.; Fields, J.H.A.; Hochachka, P.W. Purification and properties of glutamate dehydrogenase from the mantle muscle of the squid, Loligo pealeii. Role of the enzyme in energy production from amino acids (1978), J. Exp. Zool., 205, 111-118.
[Dudler 1988] Dudler, N.; Miller, D.J. Characterization of two glutamate dehydrogenases from the symbiotic microalga Symbiodinium microadriaticum isolated from the coral Acropora formosa (1988), Mar. Biol., 97, 427-430.
[Singh 1983] Singh, U.S.; Rao, V.K.M. Characterization of L-glutamate dehydrogenase activity of axenically grown Acanthamoeba culbertsoni (1983), Indian J. Biochem. Biophys., 20, 146-148.
[Loulakakis 1990] Loulakakis, C.A.; Roubelakis-Angelakis, K.A. Intracellular localization and properties of NADH-glutamate dehydrogenase from Vitis vinifera L.: Purification and characterization of the major leaf isoenzyme (1990), J. Exp. Bot., 41, 1223-1230.
[Ramirez 1977] Ramirez, H.; Delgado, M.J.; Garcia-Peregrin, E. Some properties of glutamate dehydrogenase from Agave americana L. leaves (1977), Z. Pflanzenphysiol., 84, 109-119.
[Van Laere 1988] Van Laere, A.J. Purification and properties of NAD-dependent glutamate dehydrogenase from Phycomyces spores (1988), J. Gen. Microbiol., 134, 1597-1601.
[Hammer 1988] Hammer, B.A.; Johnson, E.A. Purification, properties, and metabolic roles of NAD+-glutamate dehydrogenase in Clostridium botulinum 113B (1988), Arch. Microbiol., 150, 460-464.
[Stevens 1989] Stevens, L.; Duncan, D.; Robertson, P. Purification and characterisation of NAD-glutamate dehydrogenase from Aspergillus nidulans (1989), FEMS Microbiol. Lett., 57, 173-178.
[Scheid 1980] Scheid, H.W.; Ehmke, A.; Hartmann, T. Plant NAD-dependent glutamate dehydrogenase. Purification, molecular properties and metal ion activation of the enzymes from Lemna minor and Pisum sativum (1980), Z. Naturforsch. C, 35, 213-221.
[Nagel 1980] Nagel, M.; Hartmann, T. Glutamate dehydrogenase from Medicago sativa L., purification and comparative kinetic studies of the organ-specific multiple forms (1980), Z. Naturforsch. C, 35, 406-415.
[Hemmings 1980] Hemmings, B.A. Purification and properties of the phospho and dephospho forms of yeast NAD-dependent glutamate dehydrogenase (1980), J. Biol. Chem., 255, 7925-7932.
[Hornby 1984] Hornby, D.P.; Engel, P.C. Characterization of Peptostreptococcus asaccharolyticus glutamate dehydrogenase purified by dye-ligand chromatography (1984), J. Gen. Microbiol., 130, 2385-2394.
[Yamaya 1984] Yamaya, T.; Oaks, A.; Matsumoto, H. Characteristics of glutamate dehydrogenase in mitochondria prepared from corn shoots (1984), Plant Physiol., 76, 1009-1013.
[El-Shora 2001] El-Shora, H.M.; Abo-Kassem, E.M. Kinetic characterization of glutamate dehydrogenase of marrow cotyledons (2001), Plant Sci., 161, 1047-1053.
[Schlee 1994] Schlee, D.; Thoeringer, C.; Tintemann, H. Purification and properties of glutamate dehydrogenase in Scots pine (Pinus sylvestris) needles (1994), Physiol. Plant., 92, 467-472.
[Camardella 2002a] Camardella, L.; Di Fraia, R.; Antignani, A.; Ciardiello, M.A.; di Prisco, G.; Coleman, J.K.; Buchon, L.; Guespin, J.; Russell, N.J. The Antarctic Psychrobacter sp. TAD1 has two cold-active glutamate dehydrogenases with different cofactor specificities. Characterisation of the NAD+-dependent enzyme (2002), Comp. Biochem. Physiol. A, 131, 559-567.
[Garnier 1997] Garnier, A.; Berredjem, A.; Botton, B. Purification and characterization of the NAD-dependent glutamate dehydrogenase in the ectomycorrhizal fungus Laccaria bicolor (Maire) Orton (1997), Fungal Genet. Biol., 22, 168-176.
[Pamula 1996] Pamula, F.; Wheldrake, J.F. Kinetic properties and the mechanism of activation of NAD-dependent glutamate dehydrogenase from Dictyostelium discoideum (1996), Biochem. Mol. Biol. Int., 38, 729-738.
[Minambres 2000] Minambres, B.; Olivera, E.R.; Jensen, R.A.; Luengo, J.M. A new class of glutamate dehydrogenases (GDH) (2000), J. Biol. Chem., 275, 39529-39542.
[Kujo 1998] Kujo, C.; Ohshima, T. Enzymological characteristics of the hyperthermostable NAD-dependent glutamate dehydrogenase from the archaeon Pyrobaculum islandicum and effects of denaturants and organic solvents (1998), Appl. Environ. Microbiol., 64, 2152-2157.
[Jahns 1993] Jahns, T.; Kaltwasser, H. Properties of the cold-labile NAD+-specific glutamate dehydrogenase from Bacillus cereus DSM 31 (1993), J. Gen. Microbiol., 139, 775-780.
[Camardella 2002b] Camardella, L.; di Fraia, R.; Antignani, A.; Ciardiello, M.A.; di Prisco, G.; Coleman, J.K.; Buchon, L.; Guespin, J.; Russell, N.J. The antarctic Psychrobacter sp. TAD1 has two cold-active glutamate dehydrogenases with different cofactor specificities. Characterisation of the NAD+-dependent enzyme (2002), Comp. Biochem. Physiol. A, 131A, 559-567.
[Bonete 2003] Bonete, M.J.; Perez-Pomares, F.; Diaz, S.; Ferrer, J.; Oren, A. Occurrence of two different glutamate dehydrogenase activities in the halophilic bacterium Salinibacter ruber (2003), FEMS Microbiol. Lett., 226, 181-186.
[Carrigan 2005] Carrigan, J.B.; Coughlan, S.; Engel, P.C. Properties of the thermostable glutamate dehydrogenase of the mesophilic anaerobe Peptostreptoccus asaccharolyticus purified by a novel method after over-expression in an Escherichia coli host (2005), FEMS Microbiol. Lett., 244, 53-59.
[Aghajanian 2003] Aghajanian, S.; Hovsepyan, M.; Geoghegan, K.F.; Chrunyk, B.A.; Engel, P.C. A thermally sensitive loop in clostridial glutamate dehydrogenase detected by limited proteolysis (2003), J. Biol. Chem., 278, 1067-1074.
[Ruiz 2003] Ruiz, J.L.; Ferrer, J.; Pire, C.; Llorca, F.I.; Bonete, M.J. Denaturation studies by fluorescence and quenching of thermophilic protein NAD+-glutamate dehydrogenase from Thermus thermophilus HB8 (2003), J. Protein Chem., 22, 295-301.
[Paczek 2002] Paczek, V.; Dubois, F.; Sangwan, R.; Morot-Gaudry, J.F.; Roubelakis-Angelakis, K.A.; Hirel, B. Cellular and subcellular localisation of glutamine synthetase and glutamate dehydrogenase in grapes gives new insights on the regulation of carbon and nitrogen metabolism (2002), Planta, 216, 245-254.
[Abiko 2005] Abiko, T.; Obara, M.; Ushioda, A.; Hayakawa, T.; Hodges, M.; Yamaya, T. Localization of NAD-isocitrate dehydrogenase and glutamate dehydrogenase in rice roots: candidates for providing carbon skeletons to NADH-glutamate synthase (2005), Plant Cell Physiol., 46, 1724-1734.
[Kwinta 2006] Kwinta, J.; Kozlik, D. Glutamine synthetase and glutamate dehydrogenase in cadmium-stressed triticale seedlings (2006), Acta Physiol. Plant., 28, 339-347.
[Goda 2005] Goda, S.; Kojima, M.; Nishikawa, Y.; Kujo, C.; Kawakami, R.; Kuramitsu, S.; Sakuraba, H.; Hiragi, Y.; Ohshima, T. Intersubunit interaction induced by subunit rearrangement is essential for the catalytic activity of the hyperthermophilic glutamate dehydrogenase from Pyrobaculum islandicum (2005), Biochemistry, 44, 15304-15313.
[Khan 2005b] Khan, M.I.; Ito, K.; Kim, H.; Ashida, H.; Ishikawa, T.; Shibata, H.; Sawa, Y. Molecular properties and enhancement of thermostability by random mutagenesis of glutamate dehydrogenase from Bacillus subtilis (2005), Biosci. Biotechnol. Biochem., 69, 1861-1870.
[Lee 2005] Lee, K.H.; Huh, J.W.; Choi, M.M.; Yoon, S.Y.; Yang, S.J.; Hong, H.N.; Cho, S.W. Regulation of glutamate level in rat brain through activation of glutamate dehydrogenase by Corydalis ternata (2005), Exp. Mol. Med., 37, 371-377.
[Diaz 2006] Diaz, S.; Perez-Pomares, F.; Pire, C.; Ferrer, J.; Bonete, M.J. Gene cloning, heterologous overexpression and optimized refolding of the NAD-glutamate dehydrogenase from Haloferax mediterranei (2006), Extremophiles, 10, 105-115.
[Paradisi 2005b] Paradisi, F.; Woolfson, R.; Geoghegan, K.F.; Engel, P.C. Identification of the residue responsible for catalysing regeneration of activity in the inactive glutamate dehydrogenase mutant D165N (2005), FEBS Lett., 579, 2830-2832.
[Newbold 2005] Newbold, C.J.; McEwan, N.R.; Calza, R.E.; Chareyron, E.N.; Duval, S.M.; Eschenlauer, S.C.; McIntosh, F.M.; Nelson, N.; Travis, A.J.; Wallace, R.J. An NAD(+)-dependent glutamate dehydrogenase cloned from the ruminal ciliate protozoan, Entodinium caudatum (2005), FEMS Microbiol. Lett., 247, 113-121.
[Gupta 2005] Gupta, P.; Gadre, R. Increase in NADH-glutamate dehydrogenase activity by mercury in excised bean leaf segments (2005), Indian J. Exp. Biol., 43, 824-828.
[Saum 2006] Saum, S.H.; Sydow, J.F.; Palm, P.; Pfeiffer, F.; Oesterhelt, D.; Mueller, V. Biochemical and molecular characterization of the biosynthesis of glutamine and glutamate, two major compatible solutes in the moderately halophilic bacterium Halobacillus halophilus (2006), J. Bacteriol., 188, 6808-6815.
[Pageau 2006] Pageau, K.; Reisdorf-Cren, M.; Morot-Gaudry, J.F.; Masclaux-Daubresse, C. The two senescence-related markers, GS1 (cytosolic glutamine synthetase) and GDH (glutamate dehydrogenase), involved in nitrogen mobilization, are differentially regulated during pathogen attack and by stress hormones and reactive oxygen species in Nicotiana tabcum L. leaves (2006), J. Exp. Bot., 57, 547-557.
[Wang 2007a] Wang, Z.Q.; Yuan, Y.Z.; Ou, J.Q.; Lin, Q.H.; Zhang, C.F. Glutamine synthetase and glutamate dehydrogenase contribute differentially to proline accumulation in leaves of wheat (Triticum aestivum) seedlings exposed to different salinity (2007), J. Plant Physiol., 164, 695-701.
[Wang 2007b] Wang, Z.Q.; Yuan, Y.Z.; Ou, J.Q.; Lin, Q.H.; Zhang, C.F. Glutamine synthetase and glutamate dehydrogenase contribute differentially to proline accumulation in leaves of wheat (Triticum aestivum) seedlings exposed to different salinity (2007), J. Plant Physiol., 164, 695—701.
[Masclaux-Daubresse 2006] Masclaux-Daubresse, C.; Reisdorf-Cren, M.; Pageau, K.; Lelandais, M.; Grandjean, O.; Kronenberger, J.; Valadier, M.H.; Feraud, M.; Jouglet, T.; Suzuki, A. Glutamine synthetase-glutamate synthase pathway and glutamate dehydrogenase play distinct roles in the sink-source nitrogen cycle in tobacco (2006), Plant Physiol., 140, 444-456.
[Purnell 2007a] Purnell, M.P.; Botella, J.R. Tobacco isoenzyme 1 of NAD(H)-dependent glutamate dehydrogenase catabolizes glutamate in vivo (2007), Plant Physiol., 143, 530-539.
[Purnell 2005] Purnell, M.P.; Skopelitis, D.S.; Roubelakis-Angelakis, K.A.; Botella, J.R. Modulation of higher-plant NAD(H)-dependent glutamate dehydrogenase activity in transgenic tobacco via alteration of beta subunit levels (2005), Planta, 222, 167-180.
[Li 2007] Li, M.; Allen, A.; Smith, T.J. High throughput screening reveals several new classes of glutamate dehydrogenase inhibitors (2007), Biochemistry, 46, 15089-15102.
[Carrigan 2007] Carrigan, J.B.; Engel, P.C. Probing the determinants of coenzyme specificity in Peptostreptococcus asaccharolyticus glutamate dehydrogenase by site-directed mutagenesis (2007), FEBS J., 274, 5167-5174.
[Forde 2007] Forde, B.G.; Lea, P.J. Glutamate in plants: metabolism, regulation, and signalling (2007), J. Exp. Bot., 58, 2339-2358.
[Yang 2007] Yang, X.; Zhang, Q.; Li, L.; Shen, R. Structural features of aluminium(III) complexes with bioligands in glutamate dehydrogenase reaction system - a review (2007), J. Inorg. Biochem., 101, 1242-1250.
[Watanabe 2007] Watanabe, M.; Itho, Y.; Jo, Y.; Yasuda, K.; Kamachi, K.; Watanabe, Y. Redox and translational regulation of glutamate dehydrogenase ? subunits in Brassica napus under wounding stress (2007), Plant Sci., 172, 1182-1192.
[Kawakami 2007] Kawakami, R.; Sakuraba, H.; Ohshima, T. Gene cloning and characterization of the very large NAD-dependent L-glutamate dehydrogenase from the psychrophile Janthinobacterium lividum, isolated from cold soil (2007), J. Bacteriol., 189, 5626-5633.
[Choudhury 2008] Choudhury, R.; Noor, S.; Varadarajalu, L.; Punekar, N. Delineation of an in vivo inhibitor for Aspergillus glutamate dehydrogenase (2008), Enzyme Microb. Technol., 42, 151-159.
[Hamza 2008] Hamza, M.A.; Engel, P.C. Homotropic allosteric control in clostridial glutamate dehydrogenase: different mechanisms for glutamate and NAD+? (2008), FEBS Lett., 582, 1816-1820.
[Qiu 2009] Qiu, X.; Xie, W.; Lian, X.; Zhang, Q. Molecular analyses of the rice glutamate dehydrogenase gene family and their response to nitrogen and phosphorous deprivation (2009), Plant Cell Rep., 28, 1115-1126.
[Sharkey 2009] Sharkey, M.A.; Engel, P.C. Modular coenzyme specificity: a domain-swopped chimera of glutamate dehydrogenase (2009), Proteins, 77, 268-278.
[Oliveira 2010] Oliveira, T.F.; Carrigan, J.B.; Hamza, M.A.; Sharkey, M.A.; Engel, P.C.; Khan, A.R. Crystallization and preliminary structural analyses of glutamate dehydrogenase from Peptoniphilus asaccharolyticus (2010), Acta Crystallogr. Sect. F, 66, 523-526.
[Kawakami 2010] Kawakami, R.; Oyama, M.; Sakuraba, H.; Ohshima, T. The unique kinetic behavior of the very large NAD-dependent glutamate dehydrogenase from Janthinobacterium lividum (2010), Biosci. Biotechnol. Biochem., 74, 884-887.
[Harper 2010] Harper, C.J.; Hayward, D.; Kidd, M.; Wiid, I.; van Helden, P. Glutamate dehydrogenase and glutamine synthetase are regulated in response to nitrogen availability in Myocbacterium smegmatis (2010), BMC Microbiol., 10, 138.
[Engel 2011] Engel, P.C. Making biochemistry count: life among the amino acid dehydrogenases (2011), Biochem. Soc. Trans., 39, 425-429.
[Ohshima 2012] Ohshima, T. Structural characteristics of active and inactive glutamate dehydrogenases from the hyperthermophile Pyrobaculum islandicum (2012), Biosci. Biotechnol. Biochem., 76, 1601-1610.
[Munawar 2012] Munawar, N.; Engel, P.C. Overexpression in a non-native halophilic host and biotechnological potential of NAD+-dependent glutamate dehydrogenase from Halobacterium salinarum strain NRC-36014 (2012), Extremophiles, 16, 463-476.
[Wakamatsu 2013a] Wakamatsu, T.; Higashi, C.; Ohmori, T.; Doi, K.; Ohshima, T. Biochemical characterization of two glutamate dehydrogenases with different cofactor specificities from a hyperthermophilic archaeon Pyrobaculum calidifontis (2013), Extremophiles, 17, 379-389.
[Sharkey 2012] Sharkey, M.A.; Gori, A.; Capone, M.; Engel, P.C. Reversal of the extreme coenzyme selectivity of Clostridium symbiosum glutamate dehydrogenase (2012), FEBS J., 279, 3003-3009.
[Ferraro 2012] Ferraro, G.; Bortolotti, S.; Mortera, P.; Schlereth, A.; Stitt, M.; Carrari, F.; Kamenetzky, L.; Valle, E.M. Novel glutamate dehydrogenase genes show increased transcript and protein abundances in mature tomato fruits (2012), J. Plant Physiol., 169, 899-907.
[Oliveira 2012] Oliveira, T.; Panjikar, S.; Carrigan, J.B.; Hamza, M.; Sharkey, M.A.; Engel, P.C.; Khan, A.R. Crystal structure of NAD+-dependent Peptoniphilus asaccharolyticus glutamate dehydrogenase reveals determinants of cofactor specificity (2012), J. Struct. Biol., 177, 543-552.
[BRENDA reference 726044] BRENDA reference 726044 
[Watanabe 2011] Watanabe, M.; Yumi, O.; Itoh, Y.; Yasuda, K.; Kamachi, K.; Ratcliffe, R.G. Deamination role of inducible glutamate dehydrogenase isoenzyme 7 in Brassica napus leaf protoplasts (2011), Phytochemistry, 72, 587-593.
[Fontaine 2013] Fontaine, J.X.; Terce-Laforgue, T.; Bouton, S.; Pageau, K.; Lea, P.J.; Dubois, F.; Hirel, B. Further insights into the isoenzyme composition and activity of glutamate dehydrogenase in Arabidopsis thaliana (2013), Plant Signal. Behav., 8, e23329.
[Bonete 1996] Bonete, M.J.; Perez-Pomares, F.; Ferrer, J.; Camacho, M.L. NAD-glutamate dehydrogenase from Halobacterium halobium: inhibition and activation by TCA intermediates and amino acids (1996), Biochim. Biophys. Acta, 1289, 14-24.
[Joshi 2013] Joshi, C.; Pathan, E.; Punekar, N.; Tupe, S.; Kapadnis, B.; Deshpande, M. A biochemical correlate of dimorphism in a zygomycete Benjaminiella poitrasii Characterization of purified NAD-dependent glutamate dehydrogenase, a target for antifungal agents (2013), Antonie van Leeuwenhoek, 104, 25-36 .
[Kawakami 2014] Kawakami, R.; Sakuraba, H.; Ohshima, T. Identification of catalytic residues of a very large NAD-glutamate dehydrogenase from Janthinobacterium lividum by site-directed mutagenesis (2014), Biosci. Biotechnol. Biochem., 78, 2045-2050 .
[Wakamatsu 2013b] Wakamatsu, T.; Higashi, C.; Ohmori, T.; Doi, K.; Ohshima, T. Biochemical characterization of two glutamate dehydrogenases with different cofactor specificities from a hyperthermophilic archaeon Pyrobaculum calidifontis (2013), Extremophiles, 17, 379-389 .
[Pathan 2019] Pathan, E.K.; Ghormade, V.; Panwar, S.L.; Prasad, R.; Deshpande, M.V. Molecular studies of NAD- and NADP-glutamate dehydrogenases decipher the conundrum of yeast-hypha dimorphism in zygomycete Benjaminiella poitrasii (2019), FEMS Yeast Res., 19, foz074 .
[Grzechowiak 2020] Grzechowiak, M.; Sliwiak, J.; Jaskolski, M.; Ruszkowski, M. Structural studies of glutamate dehydrogenase (isoform 1) from Arabidopsis thaliana, an important enzyme at the branch-point between carbon and nitrogen metabolism (2020), Front. Plant Sci., 11, 754 .
[Mara 2018] Mara, P.; Fragiadakis, G.S.; Gkountromichos, F.; Alexandraki, D. The pleiotropic effects of the glutamate dehydrogenase (GDH) pathway in Saccharomyces cerevisiae (2018), Microb. Cell Fact., 17, 170 .
[Xian 2020] Xian, L.; Zhang, Y.; Cao, Y.; Wan, T.; Gong, Y.; Dai, C.; Ochieng, W.A.; Nasimiyu, A.T.; Li, W.; Liu, F. Glutamate dehydrogenase plays an important role in ammonium detoxification by submerged macrophytes (2020), Sci. Total Environ., 722, 137859 .
[Trotter 2020] Trotter, P.J.; Juco, K.; Le, H.T.; Nelson, K.; Tamayo, L.I.; Nicaud, J.M.; Park, Y.K. Glutamate dehydrogenases in the oleaginous yeast Yarrowia lipolytica (2020), Yeast, 37, 103-115 .